PPIG
Organism: Homo sapiens
Identifier: Q13427
Protein name: Peptidyl-prolyl cis-trans isomerase G

Regulation collected from pathway and interaction resources:
CLK1 (Dual specificity protein kinase CLK1) acts on PPIG [HPRD, PhosphoPoint, SPIKE; PMID 8973360, 16189514]
ATM (Serine-protein kinase ATM) acts on PPIG [SPIKE; PMID 17525332]
NFKB1 (Nuclear factor NF-kappa-B p105 subunit) induces transcription of PPIG [TRRUST, DoRothEA confidence D; PMID 19928584]
NR3C1 (Glucocorticoid receptor) induces transcription of PPIG [TRRUST, DoRothEA confidence D; PMID 20482443]
RELA (Transcription factor p65) induces transcription of PPIG [TRRUST, DoRothEA confidence D; PMID 19928584]
hsa-miR-525-3p targets the mRNA of PPIG [miRTarBase; PMID 24147004]
Binding partners, no direction known: PNN [HINT, HPRD, Lit-BM-17; PMID 15358154, 33961781]; RBM39 [HINT, IntAct; PMID 35271311, 25416956]; RNPS1 [HINT, IntAct, SPIKE; PMID 17353931, 33961781, 17145710]; YWHAG [DOMINO, HINT, HPRD, SPIKE; PMID 15324660, 17353931, 17145710]

Intercellular roles and location: intracellular